Automatic matches of the figure's words to Homo sapiens gene names (unchecked): SMAD2, TLR4, CD44

Caption: Shows that traditional Chinese medicine inhibits the activation of the TGF-β1/Smads signaling pathway by suppressing exosomes, thereby intervening in liver diseases
Paper: Exosomes Regulate Liver Diseases Through the TGF-β1/Smads Signaling Pathway and the Intervention of Traditional Chinese Medicine: A Narrative Review. Guidong Huang, et al. J Inflamm Res. 2026;19(NA). PMC13007939, F1
Pathway figure: Exosomes Regulate Liver Diseases Through the TGFB1/Smads Signaling Pathway and the Intervention of Traditional Chinese Medicine: A Narrative Review
